# 3 Cadaverine + 4 Pyruvate <=> 17-Oxosparteine + 4 L-Alanine + 3 H2O
KEGG reaction R09048

## Equation
3 Cadaverine + 4 Pyruvate <=> 17-Oxosparteine + 4 L-Alanine + 3 H2O

## Compounds
* H2O (C00001, H2O)
* Pyruvate (C00022, C3H4O3)
* L-Alanine (C00041, C3H7NO2)
* Cadaverine (C01672, C5H14N2)
* 17-Oxosparteine (C18158, C15H24N2O)

## Substrate-product pairs
* Pyruvate / L-Alanine (RC00008)
* Cadaverine / 17-Oxosparteine (RC02193)
* Cadaverine / 17-Oxosparteine (RC02407)
* Cadaverine / 17-Oxosparteine (RC02408)

## Pathways
* Tropane, piperidine and pyridine alkaloid biosynthesis (map00960)

## Comment
* enzyme not yet characterized
* 17-oxosparteine synthase
